Integrin cell surface interactions (part 2 of 2)

Organism: Homo sapiens
Source: Reactome R-HSA-216083; GO: extracellular matrix organization (GO:0030198)

Part of: Extracellular matrix organization

Steps (the source gives no order; links and order are inferred where one step's product is used by another), 55 in all:

40. Arresten binds integrin alpha1beta1
Inputs: Arresten [extracellular region] + ITGA1:ITGB1 [plasma membrane]
Outputs: Arresten:Integrin alpha1beta1 [plasma membrane]
Arresten, the non-collagenous domain (NC1) of alpha-1(IV) collagen, is a ligand for alpha1beta1 integrin (Colorado PC et al., 2000; Nyberg P et al., 2008). The interaction between arresten and alpha1beta1 integrin is supported by other studies (Aikio M et al., 2012; Zhu L et al., 2022)
Where:
  Arresten = any of 3x4Hyp-3Hyp-GalHyl-COL4A1(1445-1669), 3x4Hyp-3Hyp-5Hyl-COL4A1(1445-1669), 3x4Hyp-3Hyp-GlcGalHyl-COL4A1(1445-1669), 3x4Hyp-3Hyp-COL4A1(1445-1669), 3x4Hyp-GalHyl-COL4A1(1445-1669), 3x4Hyp-5Hyl-COL4A1(1445-1669), 3x4Hyp-GlcGalHyl-COL4A1((1445-1669)), 3x4Hyp-COL4A1(1445-1669), GalHyl-COL4A1(1445-1669), 5Hyl-COL4A1(1445-1669), GlcGalHyl-COL4A1(1445-1669), COL4A1(1445-1669)
  3x4Hyp-3Hyp-GalHyl-COL4A1(1445-1669): with 3 x (2S,4R)-4-hydroxyproline, (2S,3S)-3-hydroxyproline, O5-galactosyl-L-hydroxylysine
  3x4Hyp-3Hyp-5Hyl-COL4A1(1445-1669): with 3 x (2S,4R)-4-hydroxyproline, (2S,3S)-3-hydroxyproline, (2S,5R)-5-hydroxylysine
  3x4Hyp-3Hyp-GlcGalHyl-COL4A1(1445-1669): with 3 x (2S,4R)-4-hydroxyproline, (2S,3S)-3-hydroxyproline, O5-glucosylgalactosyl-L-hydroxylysine
  3x4Hyp-3Hyp-COL4A1(1445-1669): with 3 x (2S,4R)-4-hydroxyproline, (2S,3S)-3-hydroxyproline
  3x4Hyp-GalHyl-COL4A1(1445-1669): with 3 x (2S,4R)-4-hydroxyproline, O5-galactosyl-L-hydroxylysine
  3x4Hyp-5Hyl-COL4A1(1445-1669): with 3 x (2S,4R)-4-hydroxyproline, (2S,5R)-5-hydroxylysine
  3x4Hyp-GlcGalHyl-COL4A1((1445-1669)): with 3 x (2S,4R)-4-hydroxyproline, O5-glucosylgalactosyl-L-hydroxylysine
  3x4Hyp-COL4A1(1445-1669): with 3 x (2S,4R)-4-hydroxyproline
  GalHyl-COL4A1(1445-1669): with O5-galactosyl-L-hydroxylysine
  5Hyl-COL4A1(1445-1669): with (2S,5R)-5-hydroxylysine
  GlcGalHyl-COL4A1(1445-1669): with O5-glucosylgalactosyl-L-hydroxylysine
  ITGA1:ITGB1 = complex of ITGA1, ITGB1
  Arresten:Integrin alpha1beta1 = complex of Arresten, ITGA1:ITGB1
Evidence (PubMed): 10811134, 18775695, 23227231, 36012259

41. Interaction of integrin alphaVbeta3 with PECAM1
Inputs: PECAM1 + Integrin alphaVbeta3
Outputs: Integrin alphaVbeta3:PECAM1
Location: plasma membrane
Alpha v beta 3 integrin is one of the potential heterophilic ligands of PECAM-1 that is involved in down-regulation of T-cell responses. The heterophilic interaction of alpha v beta 3 integrin on endothelial cells with PEACAM-1 on leukocytes increases the adhesive function of beta integrins on T cells, monocytes, neutrophils and NK cells suggesting that leukocyte PEACAM-1 act as a signaling molecule.
Where:
  Integrin alphaVbeta3 = complex of ITGB3, ITGAV(31-1048)
  Integrin alphaVbeta3:PECAM1 = complex of PECAM1, Integrin alphaVbeta3
Evidence (PubMed): 7542249, 8838667

42. Tetrastatin binds integrin alphaVbeta3
Inputs: Collagen alpha-4(IV) NC1 domains [extracellular region] + Integrin alphaVbeta3 [plasma membrane]
Outputs: Tetrastatin:Integrin alphaVbeta3 [plasma membrane]
Tetrastatin, the non-collagenous C-terminal domain of collagen alpha-4(IV) has anti-tumor activity in a human melanoma model, decreasing proliferative and invasive properties of melanoma cells. This effect is mediated by integrin alphaVBeta3.
Where:
  Collagen alpha-4(IV) NC1 domains = any of 3x4Hyp-3Hyp-GalHyl-COL4A4 NC1 domain, 3,4-Hyp 5-Hyl collagen alpha-4(IV) NC1 domain (COL4A4), 3,4-Hyp Glu-Gal-Hyl collagen alpha-4(IV) NC1 domain (COL4A4), 3,4-hydroxyprolyl collagen alpha-4(IV) NC1 domain (COL4A4), 4-Hyp 5-Gal-Hyl collagen alpha-4(IV) NC1 domain (COL4A4), 4-Hyp 5-Hyl collagen alpha-4(IV) NC1 domain (COL4A4), 4-hydroxyprolyl collagen alpha-4(IV) NC1 domain (COL4A4), 5-Gal-Hyl collagen alpha-4(IV) NC1 domain (COL4A4), 5-hydroxylysyl collagen alpha-4(IV) NC1 domain (COL4A4), Collagen alpha-4(IV) NC1 domain (COL4A4), Glu-Gal-Hyl-collagen alpha-4(IV) NC1 domain (COL4A4)
  3x4Hyp-3Hyp-GalHyl-COL4A4 NC1 domain: with 3 x (2S,4R)-4-hydroxyproline, (2S,3S)-3-hydroxyproline, O5-galactosyl-L-hydroxylysine
  3,4-Hyp 5-Hyl collagen alpha-4(IV) NC1 domain (COL4A4): with 3 x (2S,4R)-4-hydroxyproline, (2S,3S)-3-hydroxyproline, (2S,5R)-5-hydroxylysine
  3,4-Hyp Glu-Gal-Hyl collagen alpha-4(IV) NC1 domain (COL4A4): with 3 x (2S,4R)-4-hydroxyproline, (2S,3S)-3-hydroxyproline, O5-glucosylgalactosyl-L-hydroxylysine
  3,4-hydroxyprolyl collagen alpha-4(IV) NC1 domain (COL4A4): with 3 x (2S,4R)-4-hydroxyproline, (2S,3S)-3-hydroxyproline
  4-Hyp 5-Gal-Hyl collagen alpha-4(IV) NC1 domain (COL4A4): with 3 x (2S,4R)-4-hydroxyproline, O5-galactosyl-L-hydroxylysine
  4-Hyp 5-Hyl collagen alpha-4(IV) NC1 domain (COL4A4): with 3 x (2S,4R)-4-hydroxyproline, (2S,5R)-5-hydroxylysine
  4-hydroxyprolyl collagen alpha-4(IV) NC1 domain (COL4A4): with 3 x (2S,4R)-4-hydroxyproline
  5-Gal-Hyl collagen alpha-4(IV) NC1 domain (COL4A4): with O5-galactosyl-L-hydroxylysine
  5-hydroxylysyl collagen alpha-4(IV) NC1 domain (COL4A4): with (2S,5R)-5-hydroxylysine
  Glu-Gal-Hyl-collagen alpha-4(IV) NC1 domain (COL4A4): with O5-glucosylgalactosyl-L-hydroxylysine
  Tetrastatin:Integrin alphaVbeta3 = complex of Collagen alpha-4(IV) NC1 domains, Integrin alphaVbeta3
Evidence (PubMed): 22539938

43. Collagen type IV networks bind integrins alpha1beta1, alpha2beta1
Inputs: Integrin alpha1beta1, alpha2beta1, alpha10beta1 [plasma membrane] + Mg2+ [extracellular region] + Collagen IV [extracellular region]
Outputs: Integrins alpha1beta1, alpha2beta1:Collagen type IV networks:Mg2+ [plasma membrane]
The collagen receptors integrin alpha2beta1 and alpha1beta1 bind collagen types I-IV (Tulla et al. 2001). Integrin alpha1beta1 binds to collagen type IV and VI with higher affinity than to types I-III, whereas alpha2beta1 has a higher affinity for collagen types I-III than for type IV (Tulla et al. 2001).
Where:
  Integrin alpha1beta1, alpha2beta1, alpha10beta1 = any of ITGA2:ITGB1, ITGA1:ITGB1, Integrin alpha10beta1
  ITGA2:ITGB1 = complex of ITGB1, ITGA2
  Integrin alpha10beta1 = complex of ITGB1, ITGA10
  Collagen IV = any of Collagen type IV alpha1.alpha1.alpha2 network, Collagen type IV alpha1.alpha2.alpha5.alpha6 network, Collagen type IV alpha3.alpha4.alpha5 network
  Integrins alpha1beta1, alpha2beta1:Collagen type IV networks:Mg2+ = complex of Integrin alpha1beta1, alpha2beta1, alpha10beta1, Mg2+, Collagen IV
Evidence (PubMed): 11572855

44. Collagen type XXIII binds Integrin alpha2beta1
Inputs: ITGA2:ITGB1 + Collagen type XXIII
Outputs: Collagen type XXIII:Integrin alpha2beta1
Location: plasma membrane
Collagen type XXIII, a transmembrane collagen, binds integrin alpha2beta1, the only collagen-binding integrin present in the epidermis, in an ion- and conformation-dependent manner. Binding is sufficient to induce integrin alpha2beta1-dependent attachment and spreading of keratinocytes (Veit et al. 2007, 2011).
Where:
  Collagen type XXIII = complex of 3 Collagen alpha-1(XXIII) chains
  Collagen alpha-1(XXIII) chains = any of 3x4Hyp-3Hyp-GalHyl-COL23A1, 3x4Hyp-3Hyp-5Hyl-COL23A1, 3x4Hyp-3Hyp-GlcGalHyl-COL23A1, 3x4Hyp-3Hyp-COL23A1, 3x4Hyp-GalHyl-COL23A1, 3x4Hyp-5Hyl-COL23A1, 3x4Hyp-GlcGalHyl-COL23A1, 3x4Hyp-COL23A1, GalHyl-COL23A1, 5Hyl-COL23A1, COL23A1, GlcGalHyl-COL23A1
  3x4Hyp-3Hyp-GalHyl-COL23A1: with 3 x (2S,4R)-4-hydroxyproline, (2S,3S)-3-hydroxyproline, O5-galactosyl-L-hydroxylysine
  3x4Hyp-3Hyp-5Hyl-COL23A1: with 3 x (2S,4R)-4-hydroxyproline, (2S,3S)-3-hydroxyproline, (2S,5R)-5-hydroxylysine
  3x4Hyp-3Hyp-GlcGalHyl-COL23A1: with 3 x (2S,4R)-4-hydroxyproline, (2S,3S)-3-hydroxyproline, O5-glucosylgalactosyl-L-hydroxylysine
  3x4Hyp-3Hyp-COL23A1: with 3 x (2S,4R)-4-hydroxyproline, (2S,3S)-3-hydroxyproline
  3x4Hyp-GalHyl-COL23A1: with 3 x (2S,4R)-4-hydroxyproline, O5-galactosyl-L-hydroxylysine
  3x4Hyp-5Hyl-COL23A1: with 3 x (2S,4R)-4-hydroxyproline, (2S,5R)-5-hydroxylysine
  3x4Hyp-GlcGalHyl-COL23A1: with 3 x (2S,4R)-4-hydroxyproline, O5-glucosylgalactosyl-L-hydroxylysine
  3x4Hyp-COL23A1: with 3 x (2S,4R)-4-hydroxyproline
  GalHyl-COL23A1: with O5-galactosyl-L-hydroxylysine
  5Hyl-COL23A1: with (2S,5R)-5-hydroxylysine
  GlcGalHyl-COL23A1: with O5-glucosylgalactosyl-L-hydroxylysine
  Collagen type XXIII:Integrin alpha2beta1 = complex of ITGA2:ITGB1, Collagen type XXIII
Evidence (PubMed): 21652699

45. Osteopontin binds Integrin alpha4beta1
Inputs: SPP1 [extracellular region] + VLA-4 [plasma membrane]
Outputs: SPP1:Integrin alpha4beta1 [plasma membrane]
Osteopontin (SPP1) is a highly phosphorylated sialoprotein that is a prominent component of the mineralized extracellular matrices of bones and teeth. It provides an adhesive matrix for endothelial and smooth muscle cells during remodeling of the vascular wall following injury. SPP1 binds multiple integrins including alphaVbeta3, alphaVbeta1 and alphaVbeta5 (Liaw et al. 1995), alpha5beta1 (Barry et al. 2000), alpha9beta1 (Smith et al. 1996, Yokosaki et al. 1999) alpha4beta1 (Bayless et al. 1998), alpha8beta1 (Denda et al. 1998) and the receptor CD44 (Katagiri et al. 1999). Integrin alpha4beta1 is expressed on leukocytes, differentiated vascular smooth muscle cells and tumor cells. It has been shown to mediate leukocyte attachment to OPN.
Where:
  VLA-4 = complex of ITGB1, ITGA4
  SPP1:Integrin alpha4beta1 = complex of SPP1, VLA-4
Evidence (PubMed): 8910476, 10593924, 9892210, 21232243, 10673366, 9547293, 7532190, 9614184

46. Integrins alpha4beta1, alpha8beta1, alphaVbeta1, alphaVbeta3, alphaVbeta6 bind Fibronectin matrix
Inputs: Fibronectin matrix [extracellular region] + Integrin alpha4beta1, alpha8beta1, alphaVbeta1, alphaVbeta3, alphaVbeta6 [plasma membrane]
Outputs: Integrin alpha4beta1, alpha8beta1, alphaVbeta6:Fibronectin matrix [plasma membrane]
Several integrins are able to bind fibronectin (FN1). Alpha5beta1 is a specialist FN1 receptor (Singh et al. 2010). The alpha4beta1 (VAL-4) integrin has been suggested to play an important role in haemopoiesis. Fibronectin and VCAM-1 are the main ligands for VLA-4. The H1 region present in all FN isoforms represents the binding site for VLA-4, alphaIIbBeta3, which is highly expressed on platelets where it predominantly binds fibrinogen leading to thrombus formation but also binds FN1 (Savage et al. 1996). Alpha4beta1 mediates cell-cell contacts and cell-matrix contacts through the ligands VCAM-1 and FN1, respectively (Humphries et al. 1995), this is suggested to play an important role in haemopoiesis. The H1 region present in all FN isoforms represents the binding site for VLA-4. Integrins alpha3beta1, alpha4beta7, alphaVbeta1, 3 (Wu et al. 1996, Johansson et al. 1997), 6 (Busk et al. 1992) and alpha8beta1 (Muller et al. 1995, Farias et al. 2005) are all able to bind FN1.
Tenacious binding of free fibronectin to cells leads to enhanced fibronectin matrix assembly and the formation of a polymerized fibronectin "cocoon" around the cells. This process is enhanced in the presence of CEACAM molecules.
Where:
  Integrin alpha4beta1, alpha8beta1, alphaVbeta1, alphaVbeta3, alphaVbeta6 = any of VLA-4, Integrin alpha8beta1, Integrin alphaVbeta1, Integrin alphaVbeta3, Integrin alphaVbeta6
  Integrin alpha8beta1 = complex of ITGB1, ITGA8(39-1063)
  Integrin alphaVbeta1 = complex of ITGB1, ITGAV(31-1048)
  Integrin alphaVbeta6 = complex of ITGB6, ITGAV(31-1048)
  Integrin alpha4beta1, alpha8beta1, alphaVbeta6:Fibronectin matrix = complex of Fibronectin matrix, Integrin alpha4beta1, alpha8beta1, alphaVbeta1, alphaVbeta3, alphaVbeta6
Evidence (PubMed): 20690820, 15687337, 9858236, 9159220, 7626807, 8565074, 8969861, 12415008, 7587632, 1588291, 1532572, 15721307

47. Endorepellin binds alpha2beta1 integrin
Inputs: HSPG2(3687-4391) [extracellular region] + ITGA2:ITGB1 [plasma membrane]
Outputs: HSPG2(3687-4391):Integrin alpha2beta1 [plasma membrane]
Endorepellin is the C-terminal domain V of perlecan, constituting amino acids 3687–4391 (Mongiat et al. 2004). It has anti-angiogenic properties, blocking endothelial cell adhesion to fibronectin and type I collagen (Mongiat et al. 2003). Endorepellin and a smaller fragement constituting the third laminin G–like (LG) domain (LG3) disrupts actin stress fibers and focal adhesions via an interaction with the collagen receptor alpha2beta1 integrin (Bix et al. 2004). Laminin G domains 1 and 2 of endorepellin bind specifically and with high affinity to Ig domains 3–5 of VEGFR2 (Willis et al. 2013).
Where:
  HSPG2(3687-4391):Integrin alpha2beta1 = complex of HSPG2(3687-4391), ITGA2:ITGB1
Evidence (PubMed): 12435733, 23374253, 15240572

48. COMP binds Integrin alpha5beta1, Integrin alphaVbeta3, CD47
Inputs: Integrin alpha5beta1, Integrin alphaVbeta3, CD47 [plasma membrane] + COMP pentamer [extracellular region]
Outputs: COMP pentamer:Integrin alpha5beta1, Integrin alphaVbeta3, CD47 [plasma membrane]
Cartilage oligomeric matrix protein (COMP, thrombospondin-5) is a 524-kDa pentameric glycoprotein expressed primarily in cartilage, tendon, ligament and synovium. In adult cartilage, COMP has been shown to be located primarily in the inter-territorial matrix between chondrocytes (Murphy et al. 1999). The mature protein is pentameric with each monomer linked to its neighbour by a disulphide bond, located at the amino terminus of the protein (Hedbom et al. 1992, Morgelin et al. 1992).
COMP binds integrin alpha5beta1 (Chen et al. 2005), integrin alphaVbeta3 (Neidhart et al.2005) and CD47 (also known as integrin-associated peptide or IAP, Rock et al. 2010) on the cell surface of chondrocytes and fibroblasts.
Where:
  Integrin alpha5beta1, Integrin alphaVbeta3, CD47 = any of Integrin alpha5beta1, Integrin alphaVbeta3, CD47
  Integrin alpha5beta1 = complex of ITGB1, ITGA5(42-894)
  COMP pentamer = complex of 5 COMP
  COMP pentamer:Integrin alpha5beta1, Integrin alphaVbeta3, CD47 = complex of Integrin alpha5beta1, Integrin alphaVbeta3, CD47, COMP pentamer
Evidence (PubMed): 20033473, 1556121, 15345499, 16051604, 10601736, 1556122

49. Endorepellin binds KDR (VEGFR2)
Inputs: HSPG2(3687-4391) [extracellular region] + KDR [plasma membrane]
Outputs: HSPG2(3687-4391):KDR [plasma membrane]
Endorepellin is the C-terminal domain V of perlecan, constituting amino acids 3687–4391 (Mongiat et al. 2004). It has anti-angiogenic properties, blocking endothelial cell adhesion to fibronectin and type I collagen (Mongiat et al. 2003). Endorepellin and a smaller fragement constituting the third laminin G–like (LG) domain (LG3) disrupt actin stress fibers and focal adhesions via an interaction with the collagen receptor alpha2beta1 integrin (Bix et al. 2004). The first and second laminin G domains 1 of endorepellin bind specifically and with high affinity to Ig domains 3–5 of VEGFR2 (Willis et al. 2013).
Where:
  HSPG2(3687-4391):KDR = complex of HSPG2(3687-4391), KDR
Evidence (PubMed): 23374253, 12435733, 15240572

50. SPP1 (osteopontin) binds integrin alpha5beta1, alpha9beta1
Inputs: SPP1 [extracellular region] + Integrin alpha5beta1, alpha9beta1 [plasma membrane]
Outputs: SPP1:Integrin alpha5beta1, alpha9beta1 [plasma membrane]
Osteopontin (SPP1) is a highly phosphorylated sialoprotein that is a prominent component of the mineralized extracellular matrices of bones and teeth. It provides an adhesive matrix for endothelial and smooth muscle cells during remodeling of the vascular wall following injury. SPP1 binds multiple integrins including alphaVbeta3, alphaVbeta1 and alphaVbeta5 (Liaw et al. 1995), alpha5beta1 (Barry et al. 2000), alpha9beta1 (Smith et al. 1996, Yokosaki et al. 1999) alpha4beta1 (Bayless et al. 1998), alpha8beta1 (Denda et al. 1998) and the receptor CD44 (Katagiri et al. 1999). Integrin alpha4beta1 is expressed on leukocytes, differentiated vascular smooth muscle cells and tumor cells. It has been shown to mediate leukocyte attachment to OPN.
Where:
  Integrin alpha5beta1, alpha9beta1 = any of Integrin alpha5beta1, Integrin alpha9beta1
  Integrin alpha9beta1 = complex of ITGA9, ITGB1
  SPP1:Integrin alpha5beta1, alpha9beta1 = complex of SPP1, Integrin alpha5beta1, alpha9beta1
Evidence (PubMed): 10593924, 8910476, 9892210, 21232243, 10673366, 9547293, 7532190, 9614184

51. MADCAM1-1 binds Integrin alpha4beta7
Inputs: 2 MADCAM1-1 + Integrin alpha4beta7
Outputs: Integrin alpha4beta7:MADCAM1
Location: plasma membrane
Mucosal addressin cell adhesion molecule (MADCAM1) is present in the endothelium of mucosa, and binds alpha-4 beta-7 integrin and L-selectin, regulating both the passage and retention of leukocytes in mucosal tissues. MADCAM1 has been shown to be present as a homodimer.
Where:
  Integrin alpha4beta7 = complex of ITGA4, ITGB7
  Integrin alpha4beta7:MADCAM1 = complex of 2 MADCAM1-1, Integrin alpha4beta7
Evidence (PubMed): 11807247, 9700512

52. Interaction of integrin alpha9beta1 with VCAM1
Inputs: Integrin alpha9beta1 + VCAM1
Outputs: Integrin alpha9beta1:VCAM-1
Location: plasma membrane
Integrin alpha9beta1 is widely expressed on smooth muscle, epithelial cells, and highly and specifically expressed on neutrophils. VCAM-1 is one of the effective ligands for the integrin alpha9beta1. This interaction mediates the neutrophile migration on VCAM-1 and extravasation of neutrophils at sites of acute inflammation.
Where:
  Integrin alpha9beta1:VCAM-1 = complex of Integrin alpha9beta1, VCAM1
Evidence (PubMed): 10209034

53. Endostatin binds integrin alphaVbeta3, alphaVbeta5, alpha3beta1, alpha5beta1
Inputs: Endostatin [extracellular region] + Integrins alphaVbeta3, alphaVbeta5, alpha3beta1, alpha5beta1 [plasma membrane]
Outputs: Endostatin:Integrins alphaVbeta3, alphaVbeta5, alpha3beta1, alpha5beta1 [plasma membrane]
Endostatin binds to the integrins alphaVbeta3, alphaVbeta5, alpha5beta1 (Rehn et al. 2001, Faye et al. 2009) and alpha3beta1 (Su et al. 2012). Endostatin is the cleaved non-collagenous C ternminal domain of collagen alpha-1(XVIII) a member of the multiplexin family. It inhibits endothelial cell migration, proliferation, and angiogenesis (Fu et al. 2009).
Where:
  Endostatin = any of 3x4Hyp-3Hyp-GalHyl-COL18A1(?-1754), 3x4Hyp-3Hyp-5Hyl-COL18A1(?-1754), 3x4Hyp-3Hyp-GlcGalHyl-COL18A1(?-1754), 3x4Hyp-GalHyl-COL18A1(?-1754), 3x4Hyp-5Hyl-COL18A1(?-1754), 3x4Hyp-GlcGalHyl-COL18A1(?-1754), 3x4Hyp-COL18A1(?-1754), GalHyl-COL18A1(?-1754), 5Hyl-COL18A1(?-1754), COL18A1(?-1754), GlcGalHyl-COL18A1(?-1754), 3x4Hyp-3Hyp-COL18A1(?-1754)
  3x4Hyp-3Hyp-GalHyl-COL18A1(?-1754): with 3 x (2S,4R)-4-hydroxyproline, (2S,3S)-3-hydroxyproline, O5-galactosyl-L-hydroxylysine
  3x4Hyp-3Hyp-5Hyl-COL18A1(?-1754): with 3 x (2S,4R)-4-hydroxyproline, (2S,3S)-3-hydroxyproline, (2S,5R)-5-hydroxylysine
  3x4Hyp-3Hyp-GlcGalHyl-COL18A1(?-1754): with 3 x (2S,4R)-4-hydroxyproline, (2S,3S)-3-hydroxyproline, O5-glucosylgalactosyl-L-hydroxylysine
  3x4Hyp-GalHyl-COL18A1(?-1754): with 3 x (2S,4R)-4-hydroxyproline, O5-galactosyl-L-hydroxylysine
  3x4Hyp-5Hyl-COL18A1(?-1754): with 3 x (2S,4R)-4-hydroxyproline, (2S,5R)-5-hydroxylysine
  3x4Hyp-GlcGalHyl-COL18A1(?-1754): with 3 x (2S,4R)-4-hydroxyproline, O5-glucosylgalactosyl-L-hydroxylysine
  3x4Hyp-COL18A1(?-1754): with 3 x (2S,4R)-4-hydroxyproline
  GalHyl-COL18A1(?-1754): with O5-galactosyl-L-hydroxylysine
  5Hyl-COL18A1(?-1754): with (2S,5R)-5-hydroxylysine
  GlcGalHyl-COL18A1(?-1754): with O5-glucosylgalactosyl-L-hydroxylysine
  3x4Hyp-3Hyp-COL18A1(?-1754): with 3 x (2S,4R)-4-hydroxyproline, (2S,3S)-3-hydroxyproline
  Integrins alphaVbeta3, alphaVbeta5, alpha3beta1, alpha5beta1 = any of Integrin alphaVbeta3, Integrin alphaVbeta5, Integrin alpha3beta1, Integrin alpha5beta1
  Integrin alphaVbeta5 = complex of ITGAV(31-1048), ITGB5
  Integrin alpha3beta1 = complex of ITGB1, ITGA3(33-1051)
  Endostatin:Integrins alphaVbeta3, alphaVbeta5, alpha3beta1, alpha5beta1 = complex of Endostatin, Integrins alphaVbeta3, alphaVbeta5, alpha3beta1, alpha5beta1
Evidence (PubMed): 19502598, 11158588, 22884367, 19472178

54. Collagen type II binds integrin alpha10beta1
Inputs: Integrin alpha10beta1 [plasma membrane] + Mg2+ [extracellular region] + Collagen type II fibril [extracellular region]
Outputs: Integrin alpha10beta1:Collagen type II fibril:Mg2+ [plasma membrane]
The integrin alpha10beta1 is a collagen type II-binding integrin on chondrocytes. This integrin is of great importance during chondrogenesis. alpha10 binds the collagen-II with its I domain displaying similar binding properties as alpha1 I domain.
Where:
  Integrin alpha10beta1:Collagen type II fibril:Mg2+ = complex of Integrin alpha10beta1, Mg2+, Collagen type II fibril
Evidence (PubMed): 15713743, 17581134

55. Collagen type XIII binds Integrin alpha1beta1
Inputs: Collagen type XIII + ITGA1:ITGB1
Outputs: Collagen type XIII:Integrin alpha1beta1
Location: plasma membrane
Integrin alpha1beta1 is a negative feedback regulator of collagen synthesis (Gardner et al. 1999). CHO cells expressing human integrin alpha1beta1, but not cells expressing integrin alpha2beta1, were able to bind recombinant human collagen type XIII, promoting cell spreading (Nykvist et al. 2000).
Where:
  Collagen type XIII = complex of 3 Collagen alpha-1(XIII) chains
  Collagen alpha-1(XIII) chains = any of 3x4Hyp-3Hyp-GalHyl-COL13A1, 3x4Hyp-3Hyp-5Hyl-COL13A1, 3x4Hyp-3Hyp-GlcGalHyl-COL13A1, 3x4Hyp-3Hyp-COL13A1, 3x4Hyp-GalHyl-COL13A1, 3x4Hyp-5Hyl-COL13A1, 3x4Hyp-GlcGalHyl-COL13A1, 3x4Hyp-COL13A1, GalHyl-COL13A1, 5Hyl-COL13A1, COL13A1, GlcGalHyl-COL13A1
  3x4Hyp-3Hyp-GalHyl-COL13A1: with 3 x (2S,4R)-4-hydroxyproline, (2S,3S)-3-hydroxyproline, O5-galactosyl-L-hydroxylysine
  3x4Hyp-3Hyp-5Hyl-COL13A1: with 3 x (2S,4R)-4-hydroxyproline, (2S,3S)-3-hydroxyproline, (2S,5R)-5-hydroxylysine
  3x4Hyp-3Hyp-GlcGalHyl-COL13A1: with 3 x (2S,4R)-4-hydroxyproline, (2S,3S)-3-hydroxyproline, O5-glucosylgalactosyl-L-hydroxylysine
  3x4Hyp-3Hyp-COL13A1: with 3 x (2S,4R)-4-hydroxyproline, (2S,3S)-3-hydroxyproline
  3x4Hyp-GalHyl-COL13A1: with 3 x (2S,4R)-4-hydroxyproline, O5-galactosyl-L-hydroxylysine
  3x4Hyp-5Hyl-COL13A1: with 3 x (2S,4R)-4-hydroxyproline, (2S,5R)-5-hydroxylysine
  3x4Hyp-GlcGalHyl-COL13A1: with 3 x (2S,4R)-4-hydroxyproline, O5-glucosylgalactosyl-L-hydroxylysine
  3x4Hyp-COL13A1: with 3 x (2S,4R)-4-hydroxyproline
  GalHyl-COL13A1: with O5-galactosyl-L-hydroxylysine
  5Hyl-COL13A1: with (2S,5R)-5-hydroxylysine
  GlcGalHyl-COL13A1: with O5-glucosylgalactosyl-L-hydroxylysine
  Collagen type XIII:Integrin alpha1beta1 = complex of Collagen type XIII, ITGA1:ITGB1
Evidence (PubMed): 10713152, 9885280

Participating genes (67): 6591, AGRN, BSG, CD44, CD47, CDH1, COL13A1, COL16A1, COL18A1, COL23A1, COL4A1, COL4A2, COL4A3, COL4A4, COL9A1, COL9A2, COL9A3, COMP, F11R, FBN1, FGA, FGB, FGG, FN1, HSPG2, IBSP, ICAM1, ICAM2, ICAM3, ICAM4, ICAM5, ITGA1, ITGA10, ITGA11, ITGA2, ITGA2B, ITGA3, ITGA4, ITGA5, ITGA6, ITGA7, ITGA8, ITGA9, ITGAD, ITGAE, ITGAL, ITGAM, ITGAV, ITGAX, ITGB1, ITGB2, ITGB3, ITGB5, ITGB6, ITGB7, ITGB8, JAM2, JAM3, KDR, LUM, MADCAM1, PECAM1, SPP1, THBS1, TNC, VCAM1, VTN